Pathway: UMP biosynthesis via salvage pathway
Organism: Campylobacter jejuni subsp. jejuni serotype O:6 (strain 81116 / NCTC 11828)

Class: Pyrimidine metabolism

Sub-pathway: UMP from uracil
Step 1 of 1: Uracil phosphoribosyltransferase, gene upp (C8J_1229), UniProt A8FMZ1, EC 2.4.2.9
  UMP + diphosphate = 5-phospho-alpha-D-ribose 1-diphosphate + uracil [RHEA:13017]
  Cofactors: Mg(2+)
  Regulation: Allosterically activated by GTP.
  Function: Catalyzes the conversion of uracil and 5-phospho-alpha-D-ribose 1-diphosphate (PRPP) to UMP and diphosphate.
  Evidence for the pathway: by sequence model
